MNXR122698: RXN-9198.c

Reaction: 4-(1-methyl-5-hydroxy-2-pyrrolidinyl)-3-oxobutanoate methyl ester (MNXM10155) = 4-(1-methyl-2-pyrrolidinyl)-3-oxobutanoate methyl ester (MNXM8139)
Not balanced or not checked.

The same reaction in each source database:
- MetaCyc RXN-9198: 4-(1-methyl-2-pyrrolidinyl)-3-oxobutanoate methyl ester => 4-(1-methyl-5-hydroxy-2-pyrrolidinyl)-3-oxobutanoate methyl ester
- ModelSEED rxn25438 (RXN-9198.c): 4-(1-methyl-2-pyrrolidinyl)-3-oxobutanoate methyl ester = 4-(1-methyl-5-hydroxy-2-pyrrolidinyl)-3-oxobutanoate methyl ester
